iEKO11_1354: genome-scale metabolic model of Escherichia coli KO11FL
A model in the BiGG Models knowledgebase.

The model has 2778 reactions, 1972 metabolites and 1353 genes. Metabolites by compartment: cytosol 1113, periplasm 474, extracellular space 385.

Subsystems (reactions, genes):
- Extracellular exchange: 384, 0
- Transport, Inner Membrane: 329, 244
- Transport, Outer Membrane Porin: 271, 7
- Glycerophospholipid Metabolism: 246, 24
- Cofactor and Prosthetic Group Biosynthesis: 228, 180
- Alternate Carbon Metabolism: 201, 180
- Nucleotide Salvage Pathway: 140, 77
- Cell Envelope Biosynthesis: 132, 49
- Inorganic Ion Transport and Metabolism: 116, 75
- Lipopolysaccharide Biosynthesis / Recycling: 56, 43
- Membrane Lipid Metabolism: 52, 14
- Oxidative Phosphorylation: 49, 90
- Transport, Outer Membrane: 46, 25
- Arginine and Proline Metabolism: 41, 40
- Murein Recycling: 38, 29
- Unassigned: 27, 34
- Purine and Pyrimidine Biosynthesis: 26, 22
- Tyrosine, Tryptophan, and Phenylalanine Metabolism: 23, 24
- tRNA Charging: 22, 23
- Glycolysis/Gluconeogenesis: 22, 33
- Transport Outer Membrane Porin: 21, 6
- Threonine and Lysine Metabolism: 19, 19
- Valine, Leucine, and Isoleucine Metabolism: 16, 15
- Aromatic Acid Breakdown: 16, 17
- Murein Biosynthesis: 15, 10
- Transport: 15, 14
- Cysteine Metabolism: 14, 25
- Citric Acid Cycle: 14, 21
- Methionine Metabolism: 14, 13
- Glycine and Serine Metabolism: 14, 14
- Nitrogen Metabolism: 13, 16
- Reactions with no subsystem: 13, 10
- Pentose Phosphate Pathway: 12, 14
- Pyruvate Metabolism: 11, 38
- Alanine and Aspartate Metabolism: 10, 13
- Histidine Metabolism: 10, 9
- Methylglyoxal Metabolism: 9, 8
- Folate Metabolism: 9, 10
- 4 hydroxyphenylacetate catabolism: 9, 8
- Lipopolysaccharide Biosynthesis,  Recycling: 9, 5
- Anaplerotic Reactions: 8, 10
- Intracellular demand: 7, 0
- Transport Inner Membrane: 7, 5
- Transport; Inner Membrane: 6, 0
- Glutamate Metabolism: 5, 9
- Exchange: 5, 6
- Biomass and maintenance functions: 4, 2
- Glyoxylate Metabolism: 4, 4
- Alternate Carbon source: 4, 6
- penicillin breakdown: 3, 5
- Lysine Metabolism: 3, 3
- Lipopolysaccharide Biosynthesis Recycling: 2, 6
- Alternate Carbon metabolism: 1, 2
- Translation: 1, 1
- Transport Outer Membrane: 1, 5
- Histidine metabolism: 1, 0
- Tyrosine metabolism: 1, 1
- Tryptophan metabolism: 1, 1
- Phenylalanine Metabolism: 1, 5
- purine metabolism: 1, 1

Biomass reaction E. coli biomass objective function (iJO1366) - WT - with 53.95 GAM estimate: 0.000223 10-Formyltetrahydrofolate [cytosol] + 0.000223 2-Demethylmenaquinol 8 [cytosol] + 2.5e-05 [2Fe-2S] iron-sulfur cluster [cytosol] + 0.000248 [4Fe-4S] iron-sulfur cluster [cytosol] + 0.000223 5-Methyltetrahydrofolate [cytosol] + 0.000279 Acetyl-CoA [cytosol] + 0.000223 Adenosylcobalamin [cytosol] + 0.499149 L-Alanine [cytosol] + 0.000223 S-Adenosyl-L-methionine [cytosol] + 0.28742 L-Arginine [cytosol] + 0.234232 L-Asparagine [cytosol] + 0.234232 L-Aspartate [cytosol] + 54.12 ATP [cytosol] + 0.000116 Bis-molybdopterin guanine dinucleotide [cytosol] + 2e-06 Biotin [cytosol] + 0.004952 Calcium [cytosol] + 0.000223 Chorismate [cytosol] + 0.004952 Chloride [cytosol] + 0.002944 Cardiolipin (tetrahexadecanoyl, n-C16:0) [periplasm] + 0.00229 Cardiolipin (tetrahexadec-9-enoyl, n-C16:1) [periplasm] + 0.00118 Cardiolipin (tetraoctadec-11-enoyl, n-C18:1) [periplasm] + 0.000168 Coenzyme A [cytosol] + 2.4e-05 Co2+ [cytosol] + 0.008151 Core oligosaccharide lipid A [extracellular space] + 0.129799 CTP [cytosol] + 0.000674 Copper [cytosol] + 0.088988 L-Cysteine [cytosol] + 0.024805 DATP [cytosol] + 0.025612 DCTP [cytosol] + 0.025612 DGTP [cytosol] + 0.024805 DTTP [cytosol] + 0.000223 Enterochelin [cytosol] + 0.000223 Flavin adenine dinucleotide oxidized [cytosol] + 0.006388 Fe2+ [cytosol] + 0.007428 Iron (Fe3+) [cytosol] + 0.255712 L-Glutamine [cytosol] + 0.255712 L-Glutamate [cytosol] + 0.595297 Glycine [cytosol] + 0.154187 Glycogen [cytosol] + 0.000223 Reduced glutathione [cytosol] + 0.209121 GTP [cytosol] + 48.7529 H2O [cytosol] + 0.000223 Heme O [cytosol] + 0.092056 L-Histidine [cytosol] + 0.282306 L-Isoleucine [cytosol] + 0.18569 Potassium [cytosol] + 0.437778 L-Leucine [cytosol] + 3e-06 Lipoate (protein bound) [cytosol] + 0.333448 L-Lysine [cytosol] + 3.1e-05 Malonyl CoA [cytosol] + 0.149336 L-Methionine [cytosol] + 0.008253 Magnesium [cytosol] + 0.000223 5,10-Methylenetetrahydrofolate [cytosol] + 0.000658 Manganese [cytosol] + 7e-06 Molybdate [cytosol] + 7e-06 Molybdopterin cytosine dinucleotide [cytosol] + 7e-06 Molybdopterin guanine dinucleotide [cytosol] + 0.000223 Menaquinol 8 [cytosol] + 0.001345 Two linked disacharide tripeptide murein units (uncrosslinked, middle of chain) [periplasm] + 0.000605 Two disacharide linked murein units, tripeptide crosslinked tetrapeptide (A2pm->D-ala) (middle of chain) [periplasm] + 0.005381 Two linked disacharide tetrapeptide murein units (uncrosslinked, middle of chain) [periplasm] + 0.005448 Two disacharide linked murein units, tetrapeptide corsslinked tetrapeptide (A2pm->D-ala) (middle of chain) [periplasm] + 0.000673 Three disacharide linked murein units (tetrapeptide crosslinked tetrapeptide (A2pm->D-ala) & tetrapeptide corsslinked tetrapeptide (A2pm->D-ala)) (middle of chain) [periplasm] + 0.001787 Nicotinamide adenine dinucleotide [cytosol] + 4.5e-05 Nicotinamide adenine dinucleotide - reduced [cytosol] + 0.000112 Nicotinamide adenine dinucleotide phosphate [cytosol] + 0.000335 Nicotinamide adenine dinucleotide phosphate - reduced [cytosol] + 0.012379 Ammonium [cytosol] + 0.000307 Nickel [cytosol] + 0.012366 Phosphatidylethanolamine (dihexadecanoyl, n-C16:0) [cytosol] + 0.031798 Phosphatidylethanolamine (dihexadecanoyl, n-C16:0) [periplasm] + 0.009618 Phosphatidylethanolamine (dihexadec-9enoyl, n-C16:1) [cytosol] + 0.024732 Phosphatidylethanolamine (dihexadec-9enoyl, n-C16:1) [periplasm] + 0.004957 Phosphatidylethanolamine (dioctadec-11-enoyl, n-C18:1) [cytosol] + 0.012747 Phosphatidylethanolamine (dioctadec-11-enoyl, n-C18:1) [periplasm] + 0.005707 Phosphatidylglycerol (dihexadecanoyl, n-C16:0) [cytosol] + 0.004892 Phosphatidylglycerol (dihexadecanoyl, n-C16:0) [periplasm] + 0.004439 Phosphatidylglycerol (dihexadec-9-enoyl, n-C16:1) [cytosol] + 0.003805 Phosphatidylglycerol (dihexadec-9-enoyl, n-C16:1) [periplasm] + 0.002288 Phosphatidylglycerol (dioctadec-11-enoyl, n-C18:1) [cytosol] + 0.001961 Phosphatidylglycerol (dioctadec-11-enoyl, n-C18:1) [periplasm] + 0.180021 L-Phenylalanine [cytosol] + 0.000223 Protoheme [cytosol] + 0.214798 L-Proline [cytosol] + 0.03327 Putrescine [cytosol] + 0.000223 Pyridoxal 5'-phosphate [cytosol] + 0.000223 Ubiquinol-8 [cytosol] + 0.000223 Riboflavin [cytosol] + 0.209684 L-Serine [cytosol] + 0.000223 Siroheme [cytosol] + 0.004126 Sulfate [cytosol] + 0.006744 Spermidine [cytosol] + 9.8e-05 Succinyl-CoA [cytosol] + 0.000223 5,6,7,8-Tetrahydrofolate [cytosol] + 0.000223 Thiamine diphosphate [cytosol] + 0.246506 L-Threonine [cytosol] + 0.055234 L-Tryptophan [cytosol] + 0.133993 L-Tyrosine [cytosol] + 5.5e-05 Undecaprenyl diphosphate [cytosol] + 0.140101 UTP [cytosol] + 0.411184 L-Valine [cytosol] + 0.000324 Zinc [cytosol] => 53.95 ADP [cytosol] + 53.95 H+ [cytosol] + 53.9459 Phosphate [cytosol] + 0.749831 Diphosphate [cytosol]

Biomass reaction E. coli biomass objective function (iJO1366) - core - with 53.95 GAM estimate: 0.000223 10-Formyltetrahydrofolate [cytosol] + 2.6e-05 [2Fe-2S] iron-sulfur cluster [cytosol] + 0.000223 2-Octaprenyl-6-hydroxyphenol [cytosol] + 0.00026 [4Fe-4S] iron-sulfur cluster [cytosol] + 0.513689 L-Alanine [cytosol] + 0.000223 S-Adenosyl-L-methionine [cytosol] + 0.295792 L-Arginine [cytosol] + 0.241055 L-Asparagine [cytosol] + 0.241055 L-Aspartate [cytosol] + 54.1248 ATP [cytosol] + 0.000122 Bis-molybdopterin guanine dinucleotide [cytosol] + 2e-06 Biotin [cytosol] + 0.005205 Calcium [cytosol] + 0.005205 Chloride [cytosol] + 0.000576 Coenzyme A [cytosol] + 2.5e-05 Co2+ [cytosol] + 0.133508 CTP [cytosol] + 0.000709 Copper [cytosol] + 0.09158 L-Cysteine [cytosol] + 0.026166 DATP [cytosol] + 0.027017 DCTP [cytosol] + 0.027017 DGTP [cytosol] + 0.026166 DTTP [cytosol] + 0.000223 Flavin adenine dinucleotide oxidized [cytosol] + 0.006715 Fe2+ [cytosol] + 0.007808 Iron (Fe3+) [cytosol] + 0.26316 L-Glutamine [cytosol] + 0.26316 L-Glutamate [cytosol] + 0.612638 Glycine [cytosol] + 0.215096 GTP [cytosol] + 48.6015 H2O [cytosol] + 0.094738 L-Histidine [cytosol] + 0.290529 L-Isoleucine [cytosol] + 0.195193 Potassium [cytosol] + 0.019456 KDO(2)-lipid IV(A) [extracellular space] + 0.450531 L-Leucine [cytosol] + 0.343161 L-Lysine [cytosol] + 0.153686 L-Methionine [cytosol] + 0.008675 Magnesium [cytosol] + 0.000223 5,10-Methylenetetrahydrofolate [cytosol] + 0.000691 Manganese [cytosol] + 7e-06 Molybdate [cytosol] + 0.013894 Two disacharide linked murein units, pentapeptide crosslinked tetrapeptide (A2pm->D-ala) (middle of chain) [periplasm] + 0.001831 Nicotinamide adenine dinucleotide [cytosol] + 0.000447 Nicotinamide adenine dinucleotide phosphate [cytosol] + 0.013013 Ammonium [cytosol] + 0.000323 Nickel [cytosol] + 0.017868 Phosphatidylethanolamine (dihexadecanoyl, n-C16:0) [cytosol] + 0.045946 Phosphatidylethanolamine (dihexadecanoyl, n-C16:0) [periplasm] + 0.054154 Phosphatidylethanolamine (dihexadec-9enoyl, n-C16:1) [cytosol] + 0.02106 Phosphatidylethanolamine (dihexadec-9enoyl, n-C16:1) [periplasm] + 0.185265 L-Phenylalanine [cytosol] + 0.000223 Protoheme [cytosol] + 0.221055 L-Proline [cytosol] + 0.000223 Pyridoxal 5'-phosphate [cytosol] + 0.000223 Riboflavin [cytosol] + 0.215792 L-Serine [cytosol] + 0.000223 Siroheme [cytosol] + 0.004338 Sulfate [cytosol] + 0.000223 5,6,7,8-Tetrahydrofolate [cytosol] + 0.000223 Thiamine diphosphate [cytosol] + 0.253687 L-Threonine [cytosol] + 0.056843 L-Tryptophan [cytosol] + 0.137896 L-Tyrosine [cytosol] + 5.5e-05 Undecaprenyl diphosphate [cytosol] + 0.144104 UTP [cytosol] + 0.423162 L-Valine [cytosol] + 0.000341 Zinc [cytosol] => 53.95 ADP [cytosol] + 53.95 H+ [cytosol] + 53.9457 Phosphate [cytosol] + 0.773903 Diphosphate [cytosol]